The proposed mechanisms for 6-shogaol-mediated protection against renal ischemia-reperfusion (IR) injury
6-Shogaol protects against ischemic acute kidney injury by modulating NF-κB and heme oxygenase-1 pathways. Sang Jun Han, et al. Am J Physiol Renal Physiol. 2019 Sep 1;317(3):F743-F756. PMC6766624, F9

Schematic of the proposed mechanisms for 6-shogaol-mediated protection against renal ischemia-reperfusion (IR) injury. Renal IR injury induces proinflammatory cytokines and chemokine synthesis via the NF-κB pathway and necrotic and apoptotic renal tubular cell death, leading to kidney tissue damage. 6-Shogaol protects against renal IR injury by inhibition of the canonical NF-κB pathway and activation of heme oxygenase (HO)-1 synthesis via p38 MAPK activation. Our previous study of oxidant preconditioning (500 µM H2O2 followed by 16 h of recovery) also protected against subsequent necrotic insult by lethal dose of H2O2 via the p38 MAPK → HO-1 pathway (). However, unlike 6-shogaol-mediated attenuation in proinflammatory cytokine generation in renal proximal tubule cells, oxidant preconditioning → p38 MAPK activation failed to attenuate proinflammatory cytokine induction in human renal proximal tubule cells. This discrepancy in protection against proinflammatory cytokine generation further highlights gaps in our mechanistic understanding of stress-activated p38 MAPK signaling in renal protection.

Text mining of the figure suggests these Homo sapiens genes: HMOX1, MAPK14, MAPK11, MAPK13, MAPK12
